Automatic matches of the figure's words to Homo sapiens gene names (unchecked): ADAM17, ABCG2, CAMLG, TGFB1, SP3, SLC16A4, SETD2, CD44, S100A4, IL18, MMP1, AREG, CDH1, PGR, MAPK3, CSF1, PGF, NFKB1, MAPK1, IGF1, PLG, EGFR, EGF, PTK2, MCTS1, BSG, IRAK4, MMP2, WASF1, AKT1, MMP14, DOCK8, PPIA, MIR22, IL6, RHO, RAC1, PIK3CA, MYC, SRC, SP1, ANXA2, PCNA, TNFSF11, VEGFA, HMOX1, MMP9, STAT3, SLC2A4RG

Caption: a Depicts the pathway constructed by hand from the selected papers (Jiang et al. ; Kong et al. ; Ke et al. ; Grass and Toole ; Xiong et al. ; Rucci et al. ; Ding et al. ; Ulrich and Pillat ; Wang et al. ; Kong et al. ; Kirk et al. ), with CD147(BSG) as the central node. b Shows the molecular mechanisms summarised in the knowledge network developed by NETME in accordance with the same papers used in a NETME shows that CD147 is a potent inducer of metalloproteinases (MMPs) such as MMP2, MMP14 and MMP9 as reported in Xiong et al. (); Rucci et al. (); Ding et al. (). Furthermore, the overexpression of CD147, which results in increased phosphorylation of PI3K(PIK3CA), Akt(AKT1), leads to the secretion of vascular endothelial growth factor (VEGFA) in several biological contexts such as KSHV infection Xiong et al. (); Rucci et al. (). In addition to its ability to induce MMPs, CD147 regulates spermatogenesis, lymphocyte reactivity and MCT system, in particular MCT1 and MCT4 (MCTS1 and SLC16A4) expression (Xiong et al. ; Kirk et al. ). Our results also show that CD147 can increase the expression of ATP-binding cassette transporter G2 (ABCG2) protein, regulating its function as a drug transporter, as mentioned by Xiong et al. for MCF-7 cells (Xiong et al. ). NETME identifies also BSG as an upstream activator of STAT3, highlighting its involvement in tumor development in agreement with the literature (Wang et al. ). As summarized by our knowledge network, CD147 is regulated by various inflammatory mediators, such as RANKL (TNFSF11), denoting its involvement in inflammatory processes (Grass and Toole ; Rucci et al. ). Among the potential activators of BSG, NETME also find the transcription factor c-Myc (MYC) (Kong et al. )
Paper: NETME: on-the-fly knowledge network construction from biomedical literature. Alessandro Muscolino, et al. Appl Netw Sci. 2022;7(1):1. PMC8733431, F7
Pathway figure: NETME: on-the-fly knowledge network construction from biomedical literature
